MNXR148509: 3'-phosphoadenylylsulfate:galactosylceramide 3'-sulfotransferase

Reaction: adenosine 3',5'-bisphosphate + Sulfatide = 3'-phosphoadenylyl sulfate + Galactosylceramide
Not balanced or not checked.
Compounds:
- adenosine 3',5'-bisphosphate (MNXM1103458; chebi:58343), C10H11N5O10P2, charge -4, SMILES NC1=NC=NC2=C1N=CN2[C@@H]1O[C@H](COP(=O)([O-])[O-])[C@@H](OP(=O)([O-])[O-])[C@H]1O
- Sulfatide (MNXM727408; keggC:C06125), C25H46NO11S*, charge 0, SMILES [*]C(=O)NC(CO[C@@H]1O[C@H](CO)[C@H](O)[C@H](OS(=O)(=O)O)[C@H]1O)C(O)/C=C/CCCCCCCCCCCCC
- 3'-phosphoadenylyl sulfate (MNXM1104555; chebi:58339), C10H11N5O13P2S, charge -4, SMILES NC1=NC=NC2=C1N=CN2[C@@H]1O[C@H](COP(=O)([O-])OS(=O)(=O)[O-])[C@@H](OP(=O)([O-])[O-])[C@H]1O
- Galactosylceramide (MNXM1105960; keggC:C02686), C25H46NO8*, charge 0, SMILES [*]C(=O)N[C@@H](CO[C@@H]1O[C@H](CO)[C@H](O)[C@H](O)[C@H]1O)[C@H](O)/C=C/CCCCCCCCCCCCC
EC numbers: 2.8.2.11 (galactosylceramide sulfotransferase)

The same reaction in each source database:
- KEGG R04017 (3'-phosphoadenylylsulfate:galactosylceramide 3'-sulfotransferase): 3'-Phosphoadenylyl sulfate + Galactosylceramide <=> Adenosine 3',5'-bisphosphate + Sulfatide
